Reaction: Glucomannan (n=6 repeat units, glc beta-1,4 man) [side 1] = Glucomannan (n=6 repeat units, glc beta-1,4 man) [side 2]
Mass and charge balanced. Transport between compartments.

The same reaction in each source database:
- BiGG: Glucomannan (n=6 repeat units, glc beta-1,4 man) [model boundary] = Glucomannan (n=6 repeat units, glc beta-1,4 man) [extracellular]

Names: Glucomannan (n=6 repeat units, glc beta-1,4 man) exchange

Source identifiers: BiGG EX_glcman6_e
MetaNetX MNXR142977
